2,5-diketo-D-gluconate (cpd01793) in ModelSEED biochemistry

formula C6H7O7, charge -1, mass 191.0; SMILES O=C([O-])C(=O)[C@@H](O)[C@H](O)C(=O)CO; InChIKey RXMWXENJQAINCC-DMTCNVIQSA-M

Synonyms: 2,5-Didehydro-D-gluconate; 2,5-Diketogluconic acid; 2,5-didehydro-D-gluconate; 2,5-diketogluconate; 2,5-diketogluconic acid; D-threo-2,5-hexodiulosonate; D-threo-hexo-2,5-diulosonate

KEGG C02780; MetaCyc 25-DIDEHYDRO-D-GLUCONATE; ChEBI 11449; BiGG 25dkglcn

Formed in:
- NADP + 2-Dehydro-D-gluconate <=> NADPH + H+ + 2,5-diketo-D-gluconate (rxn04056, EC 1.1.1.274)
- 2-Dehydro-D-gluconate + A <=> 2,5-diketo-D-gluconate + AH2 (rxn07186, EC 1.1.99.4)
- NADP + L-Sorbosonate <=> NADPH + H+ + 2,5-diketo-D-gluconate (rxn14063, EC 1.1.1.346)
- 2-Keto-D-gluconic acid + A <=> 2,5-diketo-D-gluconate + AH2 (rxn14252)
- NADP + 2-Keto-D-gluconic acid <=> NADPH + H+ + 2,5-diketo-D-gluconate (rxn14298)
- NADP + 2-Dehydro-D-galactonate <=> NADPH + H+ + 2,5-diketo-D-gluconate (rxn15833, EC 1.1.1.274)
- 2-Dehydro-D-gluconate + Acceptor <=> 2,5-diketo-D-gluconate + Donor-H2 (rxn19452, EC 1.1.99.4)
- 2-Dehydro-D-gluconate + Sulfur-Acceptors <=> 2 H+ + 2,5-diketo-D-gluconate + Donor-H2 (rxn48752)
Consumed in:
- NADPH + H+ + 2,5-diketo-D-gluconate <=> NADP + 2-Dehydro-L-gulonate (rxn08345, EC 1.1.1.-, 1.1.1.274)
- NADH + H+ + 2,5-diketo-D-gluconate <=> NAD + 5-Dehydrogluconate (rxn08346)
- NADPH + H+ + 2,5-diketo-D-gluconate <=> NADP + 5-Dehydrogluconate (rxn08347, EC 1.1.1.-, 1.1.1.215)
- H+ + 2,5-diketo-D-gluconate + NADH-P-OR-NOP <=> L-Sorbosonate + NAD-P-OR-NOP (rxn22391, EC 1.1.1.-)
- NADH + H+ + 2,5-diketo-D-gluconate <=> NAD + L-Sorbosonate (rxn37103, EC 1.1.1.-)